48 reactions in ModelSEED biochemistry, ordered through shared intermediates.

1. NADPH + O2 + H+ + ent-Kaurene => H2O + NADP + Kaurenol
  ent-kaur-16-ene,NADPH:oxygen oxidoreductase (hydroxylating), rxn04165; EC 1.14.13.78
2. NADPH + O2 + H+ + Kaurenol => 2 H2O + NADP + Kaurenal
  ent-Kaur-16-ene,NADPH:oxygen oxidoreductase (hydroxylating), rxn04166; EC 1.14.13.78
3. NADPH + O2 + Kaurenal => H2O + NADP + Kaurenic acid
  ent-Kaur-16-ene,NADPH:oxygen oxidoreductase (hydroxylating), rxn04167; EC 1.14.13.78
4. NADPH + O2 + H+ + Kaurenic acid => H2O + NADP + (-)-Kaur-16-en-7beta-ol-19-oic acid
  ent-Kaur-16-en-19-oate,NADPH:oxygen oxidoreductase (hydroxylating), rxn04168; EC 1.14.13.79
5. NADPH + O2 + H+ + (-)-Kaur-16-en-7beta-ol-19-oic acid => 2 H2O + NADP + Gibberellin A12 aldehyde
  ent-Kaur-16-en-19-oate,NADPH:oxygen oxidoreductase (hydroxylating), rxn04169; EC 1.14.13.79
6. NADPH + O2 + Gibberellin A12 aldehyde => H2O + NADP + Gibberellin A12
  ent-Kaur-16-en-19-oate,NADPH:oxygen oxidoreductase (hydroxylating), rxn04171; EC 1.14.13.79
7. O2 + 2-Oxoglutarate + Gibberellin A12 => CO2 + Succinate + Gibberellin A14
  RXN-6544.c, rxn24171; EC 1.14.11.-
8. O2 + 2-Oxoglutarate + Gibberellin A14 => CO2 + Succinate + Gibberellin A37 open lactone
  RXN-7589.c, rxn24319; EC 1.14.11.-
9. O2 + 2-Oxoglutarate + Gibberellin A37 open lactone => H2O + CO2 + Succinate + Gibberellin A36
  RXN-7590.c, rxn24320; EC 1.14.11.-
10. O2 + 2-Oxoglutarate + Gibberellin A36 => 2 CO2 + Succinate + H+ + Gibberellin A4
  RXN-7591.c, rxn24321; EC 1.14.11.-
11. O2 + Gibberellin A4 + Donor-H2 <=> 2 H2O + Gibberellin A7 + Acceptor
  RXN-7617.c, rxn24331; EC 1.3.3.-
12. NADPH + O2 + H+ + Gibberellin A7 => H2O + NADP + Gibberellin
  RXN-7621.c, rxn24333; EC 1.14.11.-
13. O2 + 2-Oxoglutarate + Gibberellin A24 => CO2 + Succinate + Gibberellin A36
  R06335, rxn04208; EC 1.14.11.-
14. NADP + O2 + 2-Oxoglutarate + Gibberellin A36 => NADPH + 2 CO2 + Succinate + Gibberellin A4
  unnamed reaction, rxn43642
15. NADPH + O2 + H+ + Gibberellin A4 => H2O + NADP + Gibberellin 1
  RXN1F-166.c, rxn26512; EC 1.14.11.-
16. O2 + 2-Oxoglutarate + Gibberellin A15 open lactone => CO2 + Succinate + Gibberellin A37 open lactone
  RXN-6522.c, rxn24166; EC 1.14.11.-
17. O2 + 2-Oxoglutarate + Gibberellin A24 => 2 CO2 + Succinate + H+ + Gibberellin A9
  RXN1F-164.c, rxn26511; EC 1.14.11.-
18. O2 + 2-Oxoglutarate + Gibberellin A9 => CO2 + Succinate + Gibberellin A4
  (gibberellin-20),2-oxoglutarate:oxygen oxidoreductase (3beta-hydroxylating), rxn04209; EC 1.14.11.-, 1.14.11.15
19. O2 + Gibberellin A4 + Reduced flavin <=> H2O + H+ + Gibberellin 1 + Flavin
  unnamed reaction, rxn42698
20. O2 + 2-Oxoglutarate + Gibberellin A24 => CO2 + Succinate + H+ + GA25
  RXN1F-99.c, rxn26530; EC 1.14.11.-
21. O2 + 2-Oxoglutarate + GA25 => CO2 + Succinate + GA13
  RXN-6541.c, rxn24168; EC 1.14.11.-
22. O2 + ent-Kaurene + Reduced flavin <=> H2O + H+ + Kaurenol + Flavin
  ent-kaur-16-ene,NADPH:oxygen oxidoreductase (hydroxylating), rxn44835
23. O2 + Kaurenol + Reduced flavin <=> 2 H2O + H+ + Kaurenal + Flavin
  ent-kaur-16-ene,NADPH:oxygen oxidoreductase (hydroxylating), rxn45578
24. O2 + Kaurenal + Reduced flavin <=> H2O + 2 H+ + Kaurenic acid + Flavin
  ent-kaur-16-ene,NADPH:oxygen oxidoreductase (hydroxylating), rxn41106
25. O2 + Kaurenic acid + Reduced flavin <=> H2O + H+ + (-)-Kaur-16-en-7beta-ol-19-oic acid + Flavin
  ent-kaurenoate monooxygenase, rxn45411
26. O2 + (-)-Kaur-16-en-7beta-ol-19-oic acid + Reduced flavin <=> 2 H2O + H+ + Gibberellin A12 aldehyde + Flavin
  ent-7alpha-hydroxykaur-16-en-19-oate monooxygenase, rxn46597
27. NADPH + O2 + H+ + Gibberellin A12 aldehyde => H2O + NADP + Gibberellin A14 aldehyde
  RXN-6545.c, rxn24172; EC 1.14.11.-
28. NADPH + O2 + Gibberellin A14 aldehyde => H2O + NADP + Gibberellin A14
  RXN-6549.c, rxn24175; EC 1.14.11.-
29. NADPH + O2 + Gibberellin A14 => NADP + CO2 + 4 H+ + Gibberellin A4
  RXN-7619.c, rxn24332; EC 1.14.-.-
30. O2 + 2-Oxoglutarate + Gibberellin A44 diacid => H2O + CO2 + Succinate + Gibberellin 19
  (Gibberellin-44),2-oxoglutarate:oxygen oxidoreductase, rxn02697; EC 1.14.11.12
31. O2 + 2-Oxoglutarate + Gibberellin 19 => CO2 + Succinate + H+ + GA17
  RXN1F-101.c, rxn26499; EC 1.14.11.-
32. O2 + 2-Oxoglutarate + Gibberellin A53 => CO2 + Succinate + Gibberellin A44 diacid
  (gibberellin-44),2-oxoglutarate:oxygen oxidoreductase, rxn03453; EC 1.14.11.-, 1.14.11.12
33. O2 + 2-Oxoglutarate + H+ + Gibberellin A44 diacid => H2O + CO2 + Succinate + GA38
  RXN-6524.c, rxn24167; EC 1.14.11.-
34. NADPH + O2 + Gibberellin A12 => NADP + CO2 + 4 H+ + Gibberellin A9
  RXN-7624.c, rxn24334; EC 1.14.-.-
35. O2 + Gibberellin A9 + Donor-H2 <=> 2 H2O + Acceptor + GA120
  RXN-7625.c, rxn24335; EC 1.3.3.-
36. O2 + Gibberellin A9 + Donor-H2 <=> H2O + Acceptor + GA40
  RXN-7634.c, rxn24343; EC 1.14.11.-
37. O2 + 2 H+ + Gibberellin A12 => H2O + Gibberellin A53
  RXN1F-143.c, rxn26502
38. O2 + 2-Oxoglutarate + Gibberellin 19 => 2 CO2 + Succinate + H+ + Gibberellin 20
  RXN1F-169.c, rxn26513; EC 1.14.11.-
39. O2 + Gibberellin 20 + Donor-H2 <=> 2 H2O + Gibberellin A5 + Acceptor
  gibberellin A20 2,3-desaturase, rxn43959
40. O2 + 2-Oxoglutarate + Gibberellin A5 => CO2 + Succinate + GA6
  unnamed reaction, rxn42565
41. O2 + Gibberellin A14 aldehyde + Reduced flavin <=> H2O + 2 H+ + Gibberellin A14 + Flavin
  unnamed reaction, rxn41755
42. 4 O2 + Gibberellin A14 + 4 Reduced flavin <=> 6 H2O + CO2 + 3 H+ + Gibberellin A4 + 4 Flavin
  unnamed reaction, rxn47071
43. 4 O2 + Gibberellin A12 + 4 Reduced flavin <=> 6 H2O + CO2 + 3 H+ + Gibberellin A9 + 4 Flavin
  unnamed reaction, rxn42306
44. O2 + Gibberellin A12 + Reduced flavin <=> H2O + H+ + Gibberellin A53 + Flavin
  unnamed reaction, rxn42378
45. O2 + Gibberellin A12 aldehyde + Reduced flavin <=> H2O + H+ + Gibberellin A14 aldehyde + Flavin
  unnamed reaction, rxn42987
46. O2 + Gibberellin A7 + Reduced flavin <=> H2O + H+ + Gibberellin + Flavin
  unnamed reaction, rxn45435
47. O2 + 2-Oxoglutarate + Gibberellin A5 => CO2 + Succinate + Gibberellin
  unnamed reaction, rxn45738
48. O2 + Gibberellin A12 aldehyde + Reduced flavin <=> H2O + 2 H+ + Gibberellin A12 + Flavin
  GA12-aldehyde monooxygenase, rxn48426

The MetaCyc pathway above is Gibberellin biosynthesis.
Classes: Gibberellin and Gibberellin Precursor Biosynthesis; Diterpenoid Biosynthesis; Plant Hormone Biosynthesis; Hormone Biosynthesis; Terpenoid Biosynthesis; Secondary Metabolite Biosynthesis
Contains: GA12 biosynthesis; gibberellin biosynthesis I (non C-3, non C-13 hydroxylation); gibberellin biosynthesis II (early C-3 hydroxylation); gibberellin biosynthesis III (early C-13 hydroxylation); gibberellin biosynthesis IV (Gibberella fujikuroi); gibberellin biosynthesis V